Organism: Corynebacterium aurimucosum (strain ATCC 700975 / DSM 44827 / CIP 107346 / CN-1) (Corynebacterium nigricans)

Sub-pathway: acetyl-CoA from acetate
Step 1 of 2: Acetate kinase, gene ackA (cauri_2287), UniProt C3PJJ2, EC 2.7.2.1
  acetate + ATP = acetyl phosphate + ADP [RHEA:11352]
  Cofactors: Mg(2+), Mn(2+)
  Location: Cytoplasm
  Evidence for the pathway: by sequence model

Pathway: acetyl-CoA biosynthesis (metabolic intermediate biosynthesis) in Corynebacterium aurimucosum (strain ATCC 700975 / DSM 44827 / CIP 107346 / CN-1) (Corynebacterium nigricans).
